MNXR132243: 23S rRNA (adenine(2085)-N(6))-dimethyltransferase

Reaction: S-adenosyl-L-homocysteine (MNXM1102167) + N6-Methyladenine2085 in 23S rRNA (MNXM168656) = (S)-S-adenosyl-L-methionine (MNXM1363766) + adenine2085 in 23S rRNA (MNXM14391)
Not balanced or not checked.
EC numbers: 2.1.1.184 (23S rRNA (adenine(2085)-N(6))-dimethyltransferase)

The same reaction in each source database:
- SABIO-RK 13692: S-Adenosyl-L-methionine + Adenine2085 in 23S rRNA = S-Adenosyl-L-homocysteine + N6-Methyladenine2085 in 23S rRNA
